MNXR103222: Phosphatidylserine transport via ABC system (n-C16:1, periplasm)

Reaction: H(+) (MNXM1) [side 1] + ADP (MNXM40333) [side 1] + Phosphatidylserine (dihexadec-9-enoyl, n-C16:1) (MNXM7660) [side 2] + phosphate (MNXM9) [side 1] = ATP (MNXM3) [side 1] + Phosphatidylserine (dihexadec-9-enoyl, n-C16:1) (MNXM7660) [side 1] + H2O (WATER) [side 1]
Mass and charge balanced. Transport between compartments.

The same reaction in each source database:
- BiGG PS161abcpp (Phosphatidylserine transport via ABC system (n-C16:1, periplasm)): ADP C10H12N5O10P2 [cytosol] + H+ [cytosol] + Phosphate [cytosol] + Phosphatidylserine (dihexadec-9-enoyl, n-C16:1) [periplasm] = ATP C10H12N5O13P3 [cytosol] + H2O H2O [cytosol] + Phosphatidylserine (dihexadec-9-enoyl, n-C16:1) [cytosol]
